Curated chemical-gene interactions, Comparative Toxicogenomics Database
Organism: Sus scrofa

Effects on cell and tissue processes:
- [Dietary Fats affects long-chain fatty acid metabolic process] which results in decreased abundance of the compound, in Colon (PMID 31360149)
- [[Dietary Fats co-treated with Sodium Glutamate] affects long-chain fatty acid metabolic process] which results in increased abundance of the compound, in Cecum (PMID 31360149)
- [Sodium Glutamate affects long-chain fatty acid metabolic process] which results in decreased abundance of the compound, in Ileum (PMID 31360149)

Compound: arachidic acid (MeSH C094477)
